Marmesin
KEGG compound C09276
Also called: (+)-Marmesin; (S)-2-(2-Hydroxypropan-2-yl)-2,3-dihydro-7H-furo[3,2-g]chromen-7-one

[Properties]
* Formula: C14H14O4
* Exact mass: 246.0892
* Mol weight: 246.26

[Reactions]
* Marmesin + [Reduced NADPH---hemoprotein reductase] + Oxygen <=> Psoralen + [Oxidized NADPH---hemoprotein reductase] + Acetone + 2 H2O (R08207, EC 1.14.14.141)
* Demethylsuberosin + [Reduced NADPH---hemoprotein reductase] + Oxygen <=> Marmesin + [Oxidized NADPH---hemoprotein reductase] + H2O (R08997, EC 1.14.14.66)

[Pathways]
* Biosynthesis of various plant secondary metabolites (map00999)
* Biosynthesis of phenylpropanoids (map01061)
* Biosynthesis of secondary metabolites (map01110)

[Classification]
* Phytochemical compounds > Phenylpropanoids > Coumarins > Furanocoumarins

[Cross-references]
* CAS: 13849-08-6
* PubChem: 11467
* KNApSAcK: C00000584
* NIKKAJI: J14.029E
